btsT
Escherichia coli K-12 MG1655, RegulonDB 14.5

Location: 4589129-4591279, reverse strand
Promoter sequences: the transcription start is the capital letter

Genes in order:
1. btsT (b4354): pyruvate:H+ symporter

Transcription units:
- btsT, from promoter yjiYp (sigma38), start -88 from btsT, sequence aaataaccactcagttatttaccttactttacgcgcgcgtaactctggcaacatcactacAggatagcggtcaatttacct; activated by phosphorylatedBtsR, CRP-cyclic-AMP. Weak evidence, PMID 22685278, 31964733.
